Operon: Acetolactate Synthase III Activation (SMP0001895, PW001881)

Organism: Escherichia coli
Category: Protein Pathway / Gene Regulatory; Cellular Response

Summary:
The ilvIH operon in E. coli contains two genes that encode the two subunits of the acetolactate synthase isozyme 3 protein. This protein is used in the biosynthesis of L-isoleucine in the bacteria. The operon is activated by the binding of the leucine-responsive regulatory protein (Lrp) to either of two regions upstream of the promoter. Binding of Lrp to the first upstream region (between -260 and -190) appears to be required for operon transcription, while binding to the downstream region (between -150 and -40) enhances it without being required. The operon can also be negatively regulated by the binding of the DNA-binding protein H-NS, which binds to DNA, altering its structure and preventing RNA polymerase from binding and transcribing the operon. The operon is also negatively regulated by the presence of leucine in the cell, which binds to Lrp, changing its conformation and preventing it from binding to its target sites in the operon. This means that if leucine is present in the cell in high enough concentrations, the operon will be inactivated. The genes in the operon, ilvI and ilvH, encode the acetolactate synthase isozyme 3 large and small subunits respectively. Two large and two small subunits combine to form the final enzyme, which is responsible for the conversion of pyruvate in the cell to (2S)-2-acetolactate, which is then used in future steps to form L-isoleucine.

Reactions and transport:
1. RNA polymerase sigma 70 (rpoC, rpoB, rpoA, rpoD) => RNA polymerase sigma 70 (rpoC, rpoB, rpoA, rpoD) (the change is not specified)
2. RNA polymerase sigma 70 (rpoC, rpoB, rpoA, rpoD) => Promoter + RNA polymerase sigma 70 (rpoC, rpoB, rpoA, rpoD)

Proteins:
DNA-directed RNA polymerase subunit beta (rpoB, P0A8V2); DNA-directed RNA polymerase subunit beta' (rpoC, P0A8T7); RNA polymerase, sigma 70 (sigma D) factor (rpoD, P00579); DNA-directed RNA polymerase subunit alpha (rpoA, P0A7Z4)

References:
PMID 2115869, PMID 12218014, PMID 6308579, PMID 1630901, PMID 9278503, PMID 2040596, PMID 8905232, PMID 2841565, PMID 2494066, PMID 3135462